Candidate Homo sapiens genes, from OCR of the figure and alias matching: ATF6, TRAF2, EIF2A, ATF4, ATG12, MTOR, XBP1

Caption: The mechanism by which GBE attenuates diabetic atherosclerosis. GBE attenuates unfolded protein response by upregulation of autophagy via inhibition of mTOR.
Paper: Ginkgo Biloba Leaf Extract Attenuates Atherosclerosis in Streptozotocin-Induced Diabetic ApoE-/- Mice by Inhibiting Endoplasmic Reticulum Stress via Restoration of Autophagy through the mTOR Signaling Pathway. Jinfan Tian, et al. Oxid Med Cell Longev. 2019;2019:8134678. PMC6442448, F13
Pathway figure: Mechanism by which GBE attenuates diabetic atherosclerosis
